MNXR111845: R08290

Reaction: Alcoifosfamide (MNXM10615) = Aldoifosfamide (MNXM4438)
Not balanced or not checked.
Compounds:
- Alcoifosfamide (MNXM10615; chebi:80565), C7H17Cl2N2O3P, charge 0, SMILES O=P(NCCCl)(NCCCl)OCCCO
- Aldoifosfamide (MNXM4438; chebi:80563), C7H15Cl2N2O3P, charge 0, SMILES O=CCCOP(=O)(NCCCl)NCCCl

The same reaction in each source database:
- KEGG R08290: Aldoifosfamide <=> Alcoifosfamide
- ModelSEED rxn11818 (R08290): 2 H+ + Aldoifosfamide = Alcoifosfamide
